Organism: Mus musculus

Receptors in cell-cell communication lists:
Slc29a1 (Equilibrative nucleoside transporter 1): listed by MEBOCOST; metabolite transporter
Slc29a2 (Equilibrative nucleoside transporter 2): listed by MEBOCOST; metabolite transporter

Ligand: Guanosine